# KLF9
Organism: Homo sapiens
Identifier: Q13886
Protein name: Krueppel-like factor 9

Regulation collected from pathway and interaction resources:
1. CEBPD (CCAAT/enhancer-binding protein delta) induces transcription of KLF9 [ARACNe-GTEx, ExTRI, NTNU.Curated, ReMap, DoRothEA confidence C; PMID 24220850]
2. FOXP3 (Forkhead box protein P3) regulates transcription of KLF9 [HTRIdb; PMID 20554955]
3. HOXA10 (Homeobox protein Hox-A10) represses transcription of KLF9 [ExTRI, TRRUST, DoRothEA confidence D; PMID 20463357]
4. NR3C1 (Glucocorticoid receptor) induces transcription of KLF9 [ENCODE-proximal, ReMap, SIGNOR, DoRothEA confidence D; PMID 27777311]
5. hsa-miR-200c targets the mRNA of KLF9 [miRTarBase; PMID 22569286]
6. hsa-miR-636 targets the mRNA of KLF9 [miRTarBase; PMID 31821171]
7. Binding partners, no direction known: PGR [HPRD, Lit-BM-17; PMID 12672823]

Intercellular roles and location: intracellular